Transcription factor: TFAP2A (transcription factor AP-2 alpha)
Species: Homo sapiens
Database: CollecTRI
Content: signed transcription factor to target gene interactions collected from curated and text-mined resources

Activated targets (50):
- CDH1 (cadherin 1): DoRothEA-A, ExTRI, HTRI, TRRUST; PMID 10523846, 12391156, 12903198, 17224907, 21377456, 9328434, 9632747
- IGFBP5 (insulin like growth factor binding protein 5): DoRothEA-A, ExTRI, HTRI, TRRUST; PMID 15956342, 7559606
- HIF1A (hypoxia inducible factor 1 subunit alpha): ExTRI, NTNU curated; PMID 24450937
- ECM1 (extracellular matrix protein 1): ExTRI, SIGNOR, TRRUST; PMID 17187826, 24023917
- S100B (S100 calcium binding protein B): DoRothEA-A; PMID 1321139
- CRYAB (crystallin alpha B): ExTRI, SIGNOR, TRRUST; PMID 21556774
- MIP (major intrinsic protein of lens fiber): DoRothEA-A, ExTRI; PMID 12760745, 9421492
- NME3 (NME/NM23 nucleoside diphosphate kinase 3): DoRothEA-A, HTRI, TRRUST; PMID 9067290
- DCBLD2 (discoidin, CUB and LCCL domain containing 2): TRRUST; PMID 20525283, 22468095
- CKB (creatine kinase B): ExTRI, NTNU curated; PMID 15777731
- PTEN (phosphatase and tensin homolog): ExTRI, TRRUST; PMID 18316341
- SULT1E1 (sulfotransferase family 1E member 1): SIGNOR, TRRUST; PMID 17187826
- KISS1 (KiSS-1 metastasis suppressor): ExTRI, NTNU curated, TRRUST; PMID 16260418
- LNPEP (leucyl and cystinyl aminopeptidase): ExTRI, GEREDB, SIGNOR, TRRUST; PMID 11517297, 11798181, 14527672, 15894523
- CGA (glycoprotein hormones, alpha polypeptide): NTNU curated, TRRUST; PMID 10648798, 11014230
- PTGS2 (prostaglandin-endoperoxide synthase 2): GEREDB, TRRUST; PMID 16423197
- TGFB3 (transforming growth factor beta 3): ExTRI, NTNU curated; PMID 1754378
- PIGR (polymeric immunoglobulin receptor): ExTRI, NTNU curated; PMID 15864740
- CD82 (CD82 molecule): ExTRI, TRRUST; PMID 12527206, 15580298
- CGB8 (chorionic gonadotropin subunit beta 8): ExTRI, GEREDB, TRRUST; PMID 10648798, 14715707, 9182571
- CTNNB1 (catenin beta 1): ExTRI, NTNU curated; PMID 22511755
- SOX2 (SRY-box transcription factor 2): ExTRI, NTNU curated; PMID 16118513
- MEIS1 (Meis homeobox 1): ExTRI, NTNU curated, Pavlidis2021; PMID 23660297
- BRS3 (bombesin receptor subtype 3): ExTRI, GEREDB, NTNU curated, TRRUST; PMID 17355223
- SLC19A1 (solute carrier family 19 member 1): ExTRI, TRRUST; PMID 12228234
- PITX2 (paired like homeodomain 2): ExTRI, GEREDB; PMID 15475956, 18358466
- ERBB3 (erb-b2 receptor tyrosine kinase 3): ExTRI, GEREDB, GOA; PMID 11278550, 18358466
- KRT5 (keratin 5): TRRUST; PMID 12024040
- PRKCA (protein kinase C alpha): TRRUST; PMID 12269829
- CTNNAL1 (catenin alpha like 1): ExTRI, NTNU curated; PMID 22359570
- CALB2 (calbindin 2): NTNU curated; PMID 12359331
- PENK (proenkephalin): DoRothEA-A; PMID 1321139
- DBH (dopamine beta-hydroxylase): DoRothEA-A, ExTRI, NTNU curated, TRRUST; PMID 11146001, 7616204, 9763470
- SOX9 (SRY-box transcription factor 9): GEREDB, NTNU curated; PMID 12511599, 14969394
- TAF7 (TATA-box binding protein associated factor 7): DoRothEA-A, ExTRI, HTRI, TRRUST; PMID 11340078, 12364593
- ERBB2 (erb-b2 receptor tyrosine kinase 2): ExTRI, NTNU curated, TFactS, TRRUST; PMID 10645007, 10698518, 11485026, 12942124, 15870067, 16108032, 18177484, 18218085, 19906305, 22577344, 7846046, 9850080
- ETS1 (ETS proto-oncogene 1, transcription factor): ExTRI, NTNU curated, TRRUST; PMID 1945412, 8247540
- HOXA9 (homeobox A9): ExTRI, NTNU curated, Pavlidis2021; PMID 23660297
- HOXA7 (homeobox A7): ExTRI, NTNU curated, Pavlidis2021; PMID 23660297
- SOD1 (superoxide dismutase 1): GEREDB; PMID 8798715
- CDKN1A (cyclin dependent kinase inhibitor 1A): ExTRI, GEREDB, NTNU curated, TRRUST; PMID 11420667, 12226108, 16288208, 16867219, 17875680, 18955504, 20805990, 21084835, 8988173, 9473523
- LIPA (lipase A, lysosomal acid type): ExTRI, NTNU curated; PMID 9799798
- DCC (DCC netrin 1 receptor): SIGNOR; PMID 19745029
- PLAUR (plasminogen activator, urokinase receptor): DoRothEA-A, ExTRI, HTRI, NTNU curated, TRRUST; PMID 12817472, 17317820, 9988707
- SLC16A1 (solute carrier family 16 member 1): ExTRI, GEREDB; PMID 19033536
- NQO1 (NAD(P)H quinone dehydrogenase 1): ExTRI, NTNU curated; PMID 10206277
- CRABP2 (cellular retinoic acid binding protein 2): GEREDB, SIGNOR, TRRUST; PMID 17187826
- ICAM1 (intercellular adhesion molecule 1): ExTRI, GEREDB; PMID 11060030, 11751911, 12952965, 8962096
- ADM (adrenomedullin): DoRothEA-A, ExTRI, HTRI, SIGNOR, TRRUST; PMID 10848972, 17719138, 8388865, 9480831
- PNMT (phenylethanolamine N-methyltransferase): ExTRI, NTNU curated; PMID 12021400, 19539715, 9795195

Repressed targets (22):
- ABCA1 (ATP binding cassette subfamily A member 1): ExTRI, NTNU curated; PMID 17556657, 18845787
- ACAN (aggrecan): GEREDB; PMID 14969394
- ACHE (acetylcholinesterase (Yt blood group)): DoRothEA-A, ExTRI, TRRUST; PMID 7559515, 8610173, 9571041
- BCL2 (BCL2 apoptosis regulator): DoRothEA-A, ExTRI, HTRI, TRRUST; PMID 12391156, 16533807, 21850486
- C3 (complement C3): ExTRI, NTNU curated; PMID 11278660
- CEBPA (CCAAT enhancer binding protein alpha): ExTRI, GEREDB, NTNU curated; PMID 10588870, 11050170, 11688971, 19089912
- COL10A1 (collagen type X alpha 1 chain): GEREDB; PMID 14969394
- COL2A1 (collagen type II alpha 1 chain): GEREDB; PMID 14969394
- ESR2 (estrogen receptor 2): ExTRI, GEREDB; PMID 17525739
- F2R (coagulation factor II thrombin receptor): DoRothEA-A, ExTRI, HTRI, NTNU curated, TRRUST; PMID 11310795, 12789289, 12975361, 20805990
- HGF (hepatocyte growth factor): ExTRI, TRRUST; PMID 10860846
- HOXA4 (homeobox A4): ExTRI, TRRUST; PMID 8759021
- HSD17B1 (hydroxysteroid 17-beta dehydrogenase 1): ExTRI, TRRUST; PMID 10419022, 9231796
- KLF12 (KLF transcription factor 12): ExTRI, TRRUST; PMID 10704285
- KRT10 (keratin 10): ExTRI, GEREDB; PMID 10588870, 20500798
- MCAM (melanoma cell adhesion molecule): ExTRI, NTNU curated, TRRUST; PMID 10938273, 20805990
- MUC4 (mucin 4, cell surface associated): ExTRI, TRRUST; PMID 11418607, 17621592
- PPARD (peroxisome proliferator activated receptor delta): ExTRI, NTNU curated; PMID 19654299
- SLC13A2 (solute carrier family 13 member 2): NTNU curated; PMID 17621592
- SOD2 (superoxide dismutase 2): ExTRI, GOA, NTNU curated, TRRUST; PMID 11278550, 11491651, 11853549, 11912921, 15598343, 18779124, 23500038, 7702755, 9199894
- SOX6 (SRY-box transcription factor 6): ExTRI, GEREDB, NTNU curated; PMID 14969394
- ULBP1 (UL16 binding protein 1): ExTRI, GEREDB, NTNU curated; PMID 16901903

Targets with no sign in the literature, counted as activated by default (243):
- KCTD13: ExTRI; PMID 15757666, 19115315
- TFAP2A: ExTRI; PMID 10588870, 10645007, 10704285, 10966787, 11373277, 11406275, 12072434, 16520390, 17525739, 18472212, 19115315, 20195529 and 9 more
- KLF16: ExTRI, NTNU curated; PMID 18472212
- SLC5A6: ExTRI; PMID 17135299
- MYH13: ExTRI; PMID 15864745
- COL1A1: TRRUST; PMID 10775443
- BHLHE23: ExTRI, NTNU curated; PMID 21858141
- SCD: ExTRI; PMID 2606350, 7574486
- SP1: DoRothEA-A, ExTRI, HTRI; PMID 12169688, 1634545, 18472212, 18996436, 9154804
- CSH1 (chorionic somatomammotropin hormone 1): DoRothEA-A, HTRI, TRRUST; PMID 10715552
- GH1: ExTRI; PMID 1427648
- SERPINA5: ExTRI; PMID 9601089
- HPGDS: ExTRI; PMID 10998423
- CA2 (carbonic anhydrase 2): ExTRI; PMID 8463242
- CSTA: ExTRI; PMID 11095974
- HBB (hemoglobin subunit beta): ExTRI, GEREDB; PMID 2740349
- SLC9A1: ExTRI; PMID 12619893, 18951995
- ILK: ExTRI; PMID 19147542, 19176380, 24361375
- PLIN2: ExTRI; PMID 22347525
- BDKRB2: ExTRI; PMID 8995244
- SERPINE1: DoRothEA-A, HTRI; PMID 8342330
- AXIN1: ExTRI; PMID 2822255
- SLC5A5: ExTRI; PMID 12475396
- ACADVL (acyl-CoA dehydrogenase very long chain): ExTRI, GEREDB; PMID 10607478, 14611808
- FMR1: DoRothEA-A, ExTRI, HTRI; PMID 10612627, 15930016, 16886907
- POU4F3: ExTRI, NTNU curated; PMID 21858141
- HTT: TRRUST; PMID 11483245
- FABP1: ExTRI; PMID 7574486
- FOXA1: ExTRI, IntAct, NTNU curated, TRRUST; PMID 22577344, 24835590
- SAA1: ExTRI; PMID 10601277, 11278660
- FOXP3: IntAct; PMID 19109157
- TNK1: ExTRI; PMID 19481140
- ESR1: ExTRI; PMID 10497269, 19458056, 9850080
- CRH: ExTRI; PMID 12062896, 20195529
- LORICRIN: ExTRI; PMID 12200429
- ASXL2: ExTRI; PMID 21047783
- DST: ExTRI; PMID 8049559
- USF1 (upstream transcription factor 1): ExTRI; PMID 17905638
- MYC: ExTRI; PMID 8276360, 9632747
- FABP4: ExTRI; PMID 7477299
- CFC1: ExTRI; PMID 12642581
- MYH11: ExTRI; PMID 12600823
- FABP2: ExTRI; PMID 10090146, 9315651
- RB1: ExTRI; PMID 11835395, 21850486, 9632747, 9776742
- CTSG: ExTRI; PMID 22745243
- PDLIM7: ExTRI; PMID 17546492
- TFAP2D (transcription factor AP-2 delta): ExTRI; PMID 11095974
- GPX1: ExTRI; PMID 22964634
- MAPT: NTNU curated; PMID 10987820
- CHRNA7: ExTRI; PMID 21979958
- SMARCB1: ExTRI; PMID 9468224
- SYN2: ExTRI; PMID 19842069, 7592648
- PSMC6: ExTRI; PMID 11007955, 19089912
- AQP1: ExTRI; PMID 23393395
- PPP2R1A: ExTRI; PMID 22827437
- FST: ExTRI; PMID 18768463
- FHIT: ExTRI; PMID 9776742
- MMP9 (matrix metallopeptidase 9): ExTRI, TRRUST; PMID 14673159, 17224907, 9748266
- KCTD1: ExTRI; PMID 19115315
- CITED2 (Cbp/p300 interacting transactivator with ED-rich tail 2): ExTRI; PMID 12586840
- IGFBP3: ExTRI; PMID 17875680, 23810988
- CXCL1: ExTRI, NTNU curated; PMID 21134476
- ASXL1: ExTRI; PMID 21047783
- CCL13: ExTRI; PMID 10049733
- L1CAM: TRRUST; PMID 12077189
- TNF: ExTRI; PMID 11991968, 18930140, 1909740, 23381555, 8886268
- IL6: ExTRI; PMID 16616959, 9480831
- INHA: ExTRI; PMID 21659426
- PI3: ExTRI; PMID 9786898
- SLC1A3: ExTRI, NTNU curated; PMID 16520390
- APP: DoRothEA-A, ExTRI, HTRI, TRRUST; PMID 17651731, 9048735
- HCRT: ExTRI; PMID 10608823
- PRKACA (protein kinase cAMP-activated catalytic subunit alpha): ExTRI; PMID 12169688, 16790435, 7958425
- CD36: ExTRI; PMID 20659467
- IL3: ExTRI, NTNU curated; PMID 10480868
- NF1: ExTRI; PMID 7576307, 8024598
- IAPP: ExTRI; PMID 16533807
- CCK: ExTRI; PMID 11022044
- SNAP91 (synaptosome associated protein 91): TRRUST; PMID 14532018
- FGFR1: ExTRI; PMID 19699737, 20046871, 2822255
- SLC2A4: ExTRI; PMID 7574486, 9786898
- CHD5: ExTRI; PMID 24243398, 24454811
- CSF2: ExTRI; PMID 10608823
- ANXA5: ExTRI; PMID 9854034
- TMPRSS11D (transmembrane serine protease 11D): ExTRI; PMID 7745611
- TIMP2: TRRUST; PMID 8810321
- S100A4: ExTRI, NTNU curated; PMID 24174222
- RRM2: ExTRI, NTNU curated; PMID 11978967
- MPG: ExTRI, TRRUST; PMID 10563836
- CARM1: ExTRI; PMID 23343772
- PTGDS: ExTRI; PMID 17574780
- PRPH (peripherin): GEREDB; PMID 10842061
- BACE1: ExTRI, TRRUST; PMID 14701757, 15059977
- CFTR: TRRUST; PMID 10652362
- FGF3 (fibroblast growth factor 3): ExTRI; PMID 12903198
- ITGAX: ExTRI; PMID 7678251
- SPHK1: ExTRI; PMID 17555548
- ADD1: ExTRI; PMID 15060163
- KIT: ExTRI, TRRUST; PMID 11310795, 20805990, 9687504
- GPRC5A (G protein-coupled receptor class C group 5 member A): ExTRI, NTNU curated; PMID 14706456
- SMPD1: DoRothEA-A, HTRI; PMID 10224156
- KCTD10: ExTRI, HTRI; PMID 19115315, 19154347
- IMPDH2: TRRUST; PMID 7896827
- GUSB: TRRUST; PMID 15526106
- HMOX1: ExTRI, NTNU curated, TRRUST; PMID 8016102
- TP53BP1: ExTRI; PMID 10835425
- PPP2CA (protein phosphatase 2 catalytic subunit alpha): ExTRI; PMID 19750005
- HPN: ExTRI, NTNU curated; PMID 10411637
- TH: ExTRI, TFactS, TRRUST; PMID 11146001, 9751166
- POMGNT2: ExTRI; PMID 15890474
- PRKCG: ExTRI; PMID 14729073
- NPM1: ExTRI, NTNU curated; PMID 20145123
- SLC34A1 (solute carrier family 34 member 1): ExTRI; PMID 10710545
- GJB2: ExTRI; PMID 11335942
- TGFA (transforming growth factor alpha): ExTRI; PMID 10076050, 11952158, 18579641, 9162057, 9174059
- APOE: ExTRI; PMID 10966787, 12595566, 15181251, 8922411
- TGFBR1 (transforming growth factor beta receptor 1): ExTRI; PMID 15905358
- OAT: ExTRI, TRRUST; PMID 2373169, 7523372
- NPY: ExTRI; PMID 10847586, 8123590, 9572272
- CDKN1B (cyclin dependent kinase inhibitor 1B): ExTRI; PMID 19672266
- TBXA2R: ExTRI; PMID 23343772
- KRAS: ExTRI; PMID 8759021
- UBC: ExTRI; PMID 12903198
- PTGER4: ExTRI; PMID 17237224
- CCND3: ExTRI; PMID 9503147
- WDTC1: ExTRI; PMID 15117841
- TALDO1: ExTRI; PMID 14702349
- COMMD7: ExTRI; PMID 21908409
- RECQL4: ExTRI, NTNU curated; PMID 10552928
- GPX4: TRRUST; PMID 10428483
- HRK: ExTRI; PMID 23159945
- IGF2: ExTRI, NTNU curated; PMID 9771969
- SP3: ExTRI; PMID 16024108
- LTF: ExTRI; PMID 9666128
- MMP2: DoRothEA-A, ExTRI, GEREDB, HTRI, TRRUST; PMID 10506168, 10589685, 11739124, 11773059, 15317818, 17666398, 18980971, 19853299, 19939245, 20145123
- DLK1: ExTRI; PMID 17549389, 23085542
- CHGB: ExTRI; PMID 16987240
- TNFRSF11A: ExTRI; PMID 11373277
- GDNF: ExTRI; PMID 17555548
- UNG: ExTRI; PMID 19411194
- ADRA2B: TRRUST; PMID 15037199
- TP73: ExTRI; PMID 10574463
- AXL: ExTRI; PMID 19463168
- LTA: ExTRI; PMID 9632747
- NRP1: ExTRI; PMID 20459791
- FXN: ExTRI, NTNU curated; PMID 20808827
- NR2F2: ExTRI; PMID 20195529
- IFNGR1: ExTRI; PMID 22182699
- CRX (cone-rod homeobox): TRRUST; PMID 12408971
- ADAMTS7: ExTRI; PMID 8610173
- PVR: DoRothEA-A, ExTRI, GEREDB, HTRI, TRRUST; PMID 9880562
- LPL: ExTRI; PMID 16890192, 17549389, 18948972
- TLR2: ExTRI; PMID 23680675
- POLD2: TRRUST; PMID 10978529
- CREBBP: ExTRI; PMID 12169688, 12586840, 17905638
- CHAT: ExTRI; PMID 9135054
- NR3C1: ExTRI, NTNU curated, TRRUST; PMID 7794935, 9015328
- RET: ExTRI; PMID 22878616
- GRIN1: ExTRI; PMID 15950782
- NUP214: ExTRI; PMID 11835395, 8610173
- BST2: ExTRI; PMID 23840623
- MLIP: ExTRI; PMID 21084835
- SMARCA4: ExTRI; PMID 15317818
- ST3GAL5 (ST3 beta-galactoside alpha-2,3-sialyltransferase 5): ExTRI; PMID 15890474
- MXI1: ExTRI; PMID 10497252
- TNFAIP1: ExTRI; PMID 19115315
- FAS: ExTRI, NTNU curated, TRRUST; PMID 11310795, 7528667
- VEGFA: DoRothEA-A, ExTRI, HTRI, NTNU curated, TRRUST; PMID 11007955, 11191053, 11731421, 12570801, 14744778, 16790435, 23506169, 8466753, 9049304
- ADIPOQ: ExTRI; PMID 15764598, 21345437, 23381555
- MIA: ExTRI; PMID 9478951
- GAST (gastrin): TRRUST; PMID 2566164
- ITGA10: ExTRI; PMID 17726260
- CD5: ExTRI; PMID 12023358
- SPRY2 (sprouty RTK signaling antagonist 2): TRRUST; PMID 14644509
- CDH3: ExTRI; PMID 9328434
- AFP: ExTRI; PMID 11278660
- HLA-DQA1: ExTRI; PMID 19750005
- PTHLH: ExTRI; PMID 12654297
- MYOD1: ExTRI; PMID 8120060
- BAG3: ExTRI; PMID 19282432
- NEFL: ExTRI; PMID 7745611
- RAD51B (RAD51 paralog B): ExTRI; PMID 9878257
- APAF1: ExTRI; PMID 16533807
- IRS1 (insulin receptor substrate 1): ExTRI; PMID 20097161
- GZMB: ExTRI; PMID 2233710
- GALNT3: TRRUST; PMID 10626815
- ADRA1A: TRRUST; PMID 10520459
- PTPA: NTNU curated; PMID 22827437
- NGF: ExTRI; PMID 11420667
- IVL: ExTRI, NTNU curated; PMID 12192491, 9219563
- SLC10A7: ExTRI; PMID 9839801
- TP53: ExTRI; PMID 11007955
- VDR: ExTRI; PMID 10919269
- KLK3: ExTRI; PMID 9154804
- CA9: ExTRI; PMID 11672442
- AP3B1: ExTRI; PMID 23607685
- KCNE1 (potassium voltage-gated channel subfamily E regulatory subunit 1): ExTRI; PMID 16790435
- TNFAIP3: ExTRI; PMID 20459791
- DEK (DEK proto-oncogene): ExTRI; PMID 12595566
- GIP: ExTRI; PMID 2739653
- EGFR: ExTRI, TRRUST; PMID 14522076, 16449191, 8621697
- TFAP2C: ExTRI; PMID 18218085
- OPRD1 (opioid receptor delta 1): GEREDB; PMID 10737590
- MAP3K8: ExTRI; PMID 9603908
- PECAM1: ExTRI, NTNU curated; PMID 8955189
- TARBP2: ExTRI; PMID 16343534
- RAD21: ExTRI; PMID 12145340
- CCND2: ExTRI; PMID 9339900
- IRF6: ExTRI; PMID 18836445
- GGT1 (gamma-glutamyltransferase 1): ExTRI, NTNU curated; PMID 9115259
- OGA (O-GlcNAcase): ExTRI; PMID 17905638
- TERT: ExTRI, GEREDB; PMID 18754863, 19701232
- H3C13: ExTRI; PMID 11018030, 11835395, 9776742
- TP63: ExTRI; PMID 23343772
- TGFBR2: ExTRI; PMID 15905358
- CRYAA: ExTRI; PMID 11969252
- FREM2: IntAct; PMID 24835590
- KRT14: ExTRI; PMID 12192491, 9154804
- ABL1: ExTRI; PMID 7678251
- SLC1A2: ExTRI; PMID 16520390
- DRD1: ExTRI; PMID 21978078
- CCNB1: TRRUST; PMID 7739559
- NPPA: ExTRI; PMID 11821706
- CALR: ExTRI; PMID 18606846
- DMD: ExTRI; PMID 19943855
- CFD: ExTRI; PMID 9284822
- RBL2 (RB transcriptional corepressor like 2): ExTRI; PMID 11420667, 8798715
- INSR: ExTRI; PMID 16707431, 18310298
- CTBP1: ExTRI; PMID 23343772
- CBX5: ExTRI; PMID 21047783
- CYP11A1: ExTRI, TRRUST; PMID 10446912, 17213386
- HIP1: TRRUST; PMID 11517213
- FBLN1 (fibulin 1): ExTRI; PMID 11829738
- GNRH1: GEREDB; PMID 10842061
- CD44: ExTRI; PMID 11835395
- SOX17: ExTRI; PMID 14969394
- SP2: ExTRI; PMID 18996436
- CYP17A1 (cytochrome P450 family 17 subfamily A member 1): ExTRI; PMID 15001547
- TAC1: ExTRI, NTNU curated; PMID 7632730
- AGXT: ExTRI; PMID 12169688
- AMY2A: ExTRI; PMID 19411194
- ADA: ExTRI; PMID 9765260
- ST3GAL4: ExTRI; PMID 10198243
